Regulator: CTSG
Type: protein
Organism: Homo sapiens
Identifier: P08311
Protein name: Cathepsin G

Targets:
- CTSG up-regulates the activity of AGT by cleavage at Phe41. PMID 11747312
- CTSG up-regulates the activity of C3 by cleavage at Arg748, Leu751. PMID 1861080
- CTSG up-regulates the activity of F2R by cleavage at Arg41. PMID 10978167
- CTSG down-regulates the activity of F2R by cleavage at Phe55, Tyr69, Phe43. PMID 10978167
- CTSG down-regulates the activity of F2RL1 by cleavage at Phe59, Phe64, Leu38. PMID 10978167
- CTSG down-regulates the activity of SERPIND1 by cleavage at Val458. PMID 2318847